angpt1 (ZFIN:ZDB-GENE-010817-1)
Organism: Danio rerio
Type: Gene Ontology causal activity model

Annotated activities:
- angpt1 acts causally upstream of or within blood vessel development [PMID 20156556]
- angpt1 acts causally upstream of or within cell surface receptor protein tyrosine kinase signaling pathway [GO_REF:0000024]
- angpt1 acts causally upstream of or within brain development [PMID 26108626]